Pathway figure: Thrombospondin-1-CD47 blockade and exogenous nitrite enhance ischemic tissue survival, blood flow and angiogenesis via coupled NO-cGMP pathway activation
Paper: Thrombospondin-1-CD47 blockade and exogenous nitrite enhance ischemic tissue survival, blood flow and angiogenesis via coupled NO-cGMP pathway activation. Jeff S. Isenberg, et al. Nitric Oxide. ;21(1):52-62. PMC2768066, F8
Automatic matches of the figure's words to Mus musculus gene names (unchecked): Tsp1, Cd36, Cd47

Caption: Tissue ischemia arises from a decreased blood flow. As blood flow decreases tissue perfusion and oxygen drop and pH increases. In this microenvironment nitrite acts as an NO prodrug being converted by endogenous reductase activity to NO. Thus exogenous nitrite selectively delivers exogenous NO to areas where it is most needed. NO activates sGC to increase cGMP synthesis. cGMP acts on several downstream targets in endothelial cells to stimulate pro-angiogenic responses and in vascular smooth muscle cells to dilate blood vessels. At physiological concentrations, TSP1 acts primarily through its receptor CD47 to limit sGC activation []. At nM concentrations, TSP1 also signals through CD36 to inhibit the same responses [], but CD47 is also necessary for these signals to inhibit cGMP signaling. Blockade of TSP1-CD47 signaling with monoclonal antibodies to TSP1 () and CD47 or gene silencing of CD47 () increases the pro-survival activities of NO and enhances angiogenesis, tissue perfusion and blood flow and survival from ischemia.
